Kinetic measurements of one enzymatic reaction
Cupriavidus metallidurans: isobutyryl-CoA mutase (EC 5.4.99.13), icmF (Q1LRY0). Source: Engineered and Native Coenzyme B12-dependent Isovaleryl-CoA/Pivalyl-CoA Mutase (PMID 26134562).
  forward direction; cofactor Coenzyme B12; rate law Michaelis-Menten; recombinant; pH 7.5, 37 °C; kcat/Km(3-Methylbutanoyl-CoA) 43.33 M^-1 s^-1, concentration(3-Methylbutanoyl-CoA) 0.0001 to 0.005 M, Km(3-Methylbutanoyl-CoA) 0.0014 ± 0.0001 M, concentration(Coenzyme B12) 0.0001 M, concentration(unknown compound) 5e-07 to 2e-05 M, kcat 0.06167 ± 0.001667 s^-1
  forward direction; cofactor Coenzyme B12
  forward direction; cofactor Coenzyme B12; recombinant; pH 7.5, 25 °C; concentration(3-Methylbutanoyl-CoA) 0.001 M, Kd(Coenzyme B12) 2.7e-07 ± 1e-08 M, concentration(Coenzyme B12) 3e-05 M, Hill coefficient(Coenzyme B12) 2.1 ± 0.1
Xanthobacter autotrophicus: isobutyryl-CoA mutase (EC 5.4.99.13), Xaut_5044 (A7IQE6). Source: Engineered and Native Coenzyme B12-dependent Isovaleryl-CoA/Pivalyl-CoA Mutase (PMID 26134562).
  forward direction; cofactor Coenzyme B12; recombinant; pH 7.5, 20 °C; Hill coefficient(Coenzyme B12) 0.9 ± 0.1, Kd(Coenzyme B12) 1.25e-05 ± 1.9e-06 M
Xanthobacter autotrophicus: isobutyryl-CoA mutase (EC 5.4.99.13), Xaut_5044 (A7IQE6), Xaut_5043 (A7IQE5). Source: Engineered and Native Coenzyme B12-dependent Isovaleryl-CoA/Pivalyl-CoA Mutase (PMID 26134562).
  forward direction; cofactor Coenzyme B12
  values for wildtype, pH 7.5, 37.0 °C: Km(3-Methylbutanoyl-CoA) 0.00037 M, kcat(3-Methylbutanoyl-CoA) 0.2333 s^-1, kcat/Km(3-Methylbutanoyl-CoA) 633.3 M^-1 s^-1
  values for mutant fusion of alpha and beta subunits via 11AA linker, pH 7.5, 37.0 °C: Km(3-Methylbutanoyl-CoA) 0.0002 M, kcat(3-Methylbutanoyl-CoA) 0.3833 s^-1, kcat/Km(3-Methylbutanoyl-CoA) 1917 M^-1 s^-1
Xanthobacter autotrophicus: isobutyryl-CoA mutase (EC 5.4.99.13), Xaut_5044 (A7IQE6), Xaut_5043 (A7IQE5), Xaut_5044 (A7IQE6). Source: Engineered and Native Coenzyme B12-dependent Isovaleryl-CoA/Pivalyl-CoA Mutase (PMID 26134562).
  forward direction; cofactor Coenzyme B12; rate law Hill Cooperativity; recombinant; pH 7.5, 37 °C; Hill coefficient(3-Methylbutanoyl-CoA) 1.4 ± 0.4, concentration(Coenzyme B12) 0.0001 M, concentration(unknown compound) 5e-07 to 2e-05 M, kcat/Km(3-Methylbutanoyl-CoA) 633.3 M^-1 s^-1, kcat 0.2333 ± 0.05 s^-1, concentration(3-Methylbutanoyl-CoA) 0.0001 to 0.005 M, Km(3-Methylbutanoyl-CoA) 0.00037 ± 0.00013 M
  forward direction; cofactor Coenzyme B12

Reaction: 3-Methylbutanoyl-CoA <-> Pivalyl-CoA (SABIO-RK)
MetaNetX Reaction: MNXR169897
Rhea Reaction: 52620 52623 52621 52622
MetaCyc Reaction: RXN-18585